Organism: Lactococcus lactis subsp. cremoris (strain SK11)

Member: Lipoprotein signal peptidase, gene lspA (LACR_1081), UniProt Q02ZK6, EC 3.4.23.36
  Release of signal peptides from bacterial membrane prolipoproteins. Hydrolyzes -Xaa-Yaa-Zaa-|-(S,diacylglyceryl)Cys-, in which Xaa is hydrophobic (preferably Leu), and Yaa (Ala or Ser) and Zaa (Gly or Ala) have small, neutral side chains.
  Location: Cell membrane; Multi-pass membrane protein
  Function: This protein specifically catalyzes the removal of signal peptides from prolipoproteins.
  Evidence for the pathway: by sequence model

Pathway: lipoprotein biosynthesis (signal peptide cleavage) (protein modification) in Lactococcus lactis subsp. cremoris (strain SK11).
